Ortholog: CAP-Gly domain-containing linker protein 2
KEGG ortholog K10422
Symbol: CLIP2, CYLN2

Diseases
  Williams-Beuren syndrome (H01439)

Functional classification
  KEGG Orthology (KO) > Brite Hierarchies > Protein families: signaling and cellular processes > Cytoskeleton proteins
  Cytoskeleton proteins > Eukaryotic cytoskeleton proteins > Microtubules > Tubulin-binding proteins > Cytoplasmic linker proteins (CLIPs)

Genes in model organisms
  Homo sapiens (human): CLIP2
  Mus musculus (house mouse): Clip2
  Rattus norvegicus (rat): Clip2
  Danio rerio (zebrafish): clip2

References
  De Zeeuw CI et al. CLIP-115, a novel brain-specific cytoplasmic linker protein, mediates the localization of dendritic lamellar bodies. Neuron 19:1187-99 (1997) PMID:9427243
